Signaling pathway of NPC1
Targeting Pathways Implicated in Cholesterol Metabolism for Novel Cancer Therapy. Yi Zhou, et al. Cancers (Basel). 2026 Feb;18(3). PMC12896992, F6

Signaling pathway of NPC1. NPC1/2 are both responsible for transfer of cholesterol from LE/lysosome area. When cholesterol binds with NPC2, it gets converted into NPC1 with SSD domain. It activates the mTOR and SREBP. SREBP activates the ABCA1 and LDLR, causing cholesterol efflux and its accumulation. All these factors lead to cell proliferation, progression, and metastasis. Abbreviations: ABCA1, ATP-binding cassette subfamily A member 1; ANXA6, annexin A6; ER, endoplasmic reticulum; GTPase, guanosine triphosphatase; LDL, low-density lipoprotein; LDLR, low-density lipoprotein receptor; LE/Lys, late endosome/lysosome; mTOR, mechanistic target of rapamycin; NPC1, Niemann–Pick type C1 protein; NPC2, Niemann–Pick type C2 protein; RAB7, Ras-related in brain protein 7; SREBP, sterol regulatory element-binding protein; SSD, sterol-sensing domain; STARD3, StAR-related lipid-transfer domain-containing protein 3; TBC1D5, TBC1 domain family member 5

Possible Homo sapiens genes, matched automatically to the figure's text: NPC2, MTOR, ABCA1, LDLR, ANXA6, NPC1, SSD, TBC1D15, STARD3
